S-fenclorimyl-L-cysteine (cpd36037) in ModelSEED biochemistry

formula C13H12ClN3O2S, charge 0, mass 309.77; SMILES [NH3+][C@@H](CSc1cc(Cl)nc(-c2ccccc2)n1)C(=O)[O-]; InChIKey LUJYEBNGNGLDOW-VIFPVBQESA-N

MetaCyc CPD-21169

Consumed in:
- S-fenclorimyl-L-cysteine <=> H+ + Dehydroalanine + 6-chloro-2-phenyl-4-sulfanylpyrimidine (rxn40947)
- H2O + S-fenclorimyl-L-cysteine <=> NH3 + Pyruvate + H+ + 6-chloro-2-phenyl-4-sulfanylpyrimidine (rxn46318)